2',3',4',5,5'-pentachloro-2-biphenylol
Homo sapiens, Comparative Toxicogenomics Database, MeSH C034133

2',3',4',5,5'-pentachloro-2-biphenylol results in increased activity of protein:
- NR1I3 (PMID 26231822)
